Curated chemical-gene interactions, Comparative Toxicogenomics Database (part 69 of 72)
Organism: Homo sapiens

- hyperoside inhibits the reaction [the compound results in increased negative regulation of ATP biosynthetic process], in HaCaT Cells (PMID 38848825)
- the compound results in increased negative regulation of ATP biosynthetic process, in Endothelial Cells, Cell Line, Mitochondria (PMID 31273799)
- the compound results in increased negative regulation of ATP biosynthetic process, in HaCaT Cells (PMID 38848825)
- hyperoside inhibits the reaction [the compound results in increased negative regulation of cell cycle], in HaCaT Cells (PMID 38848825)
- the compound results in increased negative regulation of cell cycle, in HaCaT Cells (PMID 38848825)
- the compound results in increased negative regulation of cell cycle G2/M phase transition, in Lung (PMID 34081793)
- the compound results in increased negative regulation of cell migration, in Bronchi, Epithelial Cells, Cell Line (PMID 33964422)
- [Air Pollutants results in increased abundance of the compound] which results in increased negative regulation of cell population proliferation, in Lung, Epithelial Cells, Cell Line (PMID 34331613)
- MIR1228 mRNA inhibits the reaction [the compound results in increased negative regulation of cell population proliferation], in A549 Cells (PMID 26867688)
- the compound results in increased negative regulation of cell population proliferation, in Bronchi, Epithelial Cells, Cell Line (PMID 29753051, 33964422)
- the compound results in increased negative regulation of cell population proliferation, in Chorion, Cell Line, Tumor (PMID 29975000)
- the compound results in increased negative regulation of cell population proliferation, in MCF-7 Cells (PMID 29975000)
- the compound results in increased negative regulation of cell population proliferation, in Prostate, Cell Line, Tumor (PMID 29975000)
- the compound results in increased negative regulation of cell population proliferation, in Astrocytes, Cell Line, Tumor (PMID 29975000)
- the compound results in increased negative regulation of cell population proliferation, in Hep G2 Cells (PMID 29975000)
- the compound results in increased negative regulation of cell population proliferation, in HL-60 Cells (PMID 29975000)
- the compound results in increased negative regulation of cell population proliferation, in Human Umbilical Vein Endothelial Cells, A549 Cells, Hybrid Cells (PMID 29975000)
- the compound results in increased negative regulation of cell population proliferation, in A549 Cells (PMID 26867688, 29329563, 29374380)
- the compound results in increased negative regulation of cell population proliferation, in Keratinocytes, Cell Line (PMID 29103985)
- the compound results in increased negative regulation of cell population proliferation, in Alveolar Epithelial Cells, Cell Line, Tumor (PMID 28724416)
- the compound results in increased negative regulation of cell population proliferation, in Myocytes, Cardiac, Cell Line (PMID 28326484)
- the compound results in increased negative regulation of cell population proliferation, in Neural Stem Cells, Cell Line, Tumor (PMID 27624276, 34813867)
- the compound results in increased negative regulation of cell population proliferation, in Nasal Septum, Epithelium, Cell Line, Tumor (PMID 27246665)
- the compound results in increased negative regulation of cell population proliferation, in Bronchi, Epithelial Cells, Cell Line, Transformed (PMID 32387680)
- the compound results in increased negative regulation of cell population proliferation, in Endothelial Cells, Cell Line (PMID 31273799)
- the compound results in increased negative regulation of cell population proliferation, in Lung, A549 Cells (PMID 37586242)
- [the compound results in increased susceptibility to Tobacco Smoke Pollution] which results in increased negative regulation of cell population proliferation, in Bronchi, Epithelial Cells, Cell Line, Transformed (PMID 32387680)
- Tobacco Smoke Pollution promotes the reaction [the compound results in increased negative regulation of cell population proliferation], in Bronchi, Epithelial Cells, Cell Line, Transformed (PMID 32387680)
- ursodoxicoltaurine promotes the reaction [hyperoside inhibits the reaction [the compound results in increased negative regulation of cell population proliferation]], in HaCaT Cells (PMID 38848825)
- the compound results in increased negative regulation of DNA methylation, in Leukocytes (PMID 27397927)
- [Air Pollutants results in increased abundance of the compound] which affects negative regulation of DNA-templated transcription, in Leukocytes (PMID 26298100)
- hyperoside inhibits the reaction [the compound results in increased negative regulation of epithelial cell proliferation], in HaCaT Cells (PMID 38848825)
- the compound results in increased negative regulation of epithelial cell proliferation, in HaCaT Cells (PMID 38848825)
- the compound results in increased negative regulation of G2/M transition of mitotic cell cycle, in Bronchi, Epithelial Cells, Cell Line, Transformed (PMID 28366736)
- SYNE3 promotes the reaction [the compound results in increased negative regulation of G2/M transition of mitotic cell cycle], in Bronchi, Epithelial Cells, Cell Line, Transformed (PMID 28366736)
- [Acetylcysteine results in decreased abundance of Reactive Oxygen Species] inhibits the reaction [the compound results in increased negative regulation of glutathione peroxidase activity], in Nasal Septum, Epithelium, Cell Line, Tumor (PMID 27246665)
- the compound results in increased negative regulation of glutathione peroxidase activity, in Nasal Septum, Epithelium, Cell Line, Tumor (PMID 27246665)
- the compound affects negative regulation of interleukin-8 production, in Lung, Epithelial Cells, Cell Line, Tumor (PMID 23454527)
- Butylated Hydroxyanisole inhibits the reaction [the compound results in increased negative regulation of mitochondrial membrane potential], in Brain, Cell Line, Tumor (PMID 36007723)
- MIR1228 mRNA inhibits the reaction [the compound results in increased negative regulation of mitochondrial membrane potential], in A549 Cells (PMID 26867688)
- the compound results in increased negative regulation of mitochondrial membrane potential, in A549 Cells (PMID 26867688)
- the compound results in increased negative regulation of mitochondrial membrane potential, in Brain, Cell Line, Tumor (PMID 36007723)
- the compound results in increased negative regulation of mitochondrial membrane potential, in Endothelial Cells, Cell Line, Mitochondria (PMID 31273799)
- sulforaphane inhibits the reaction [[Tobacco Smoke Pollution co-treated with the compound] results in increased negative regulation of mitochondrial membrane potential], in Bronchi, Epithelial Cells, Cell Line, Transformed (PMID 32387680)
- sulforaphane metabolite inhibits the reaction [[Tobacco Smoke Pollution co-treated with the compound] results in increased negative regulation of mitochondrial membrane potential], in Bronchi, Epithelial Cells, Cell Line, Transformed (PMID 32387680)
- [Tobacco Smoke Pollution co-treated with the compound] results in increased negative regulation of mitochondrial membrane potential, in Bronchi, Epithelial Cells, Cell Line, Transformed (PMID 32387680)
- Acetylcysteine inhibits the reaction [the compound results in increased negative regulation of mitotic cell cycle], in Neurons, Cell Line, Tumor (PMID 28153600)
- Glutathione inhibits the reaction [the compound results in increased negative regulation of mitotic cell cycle], in Neurons, Cell Line, Tumor (PMID 28153600)
- the compound results in increased negative regulation of mitotic cell cycle, in Keratinocytes, Cell Line (PMID 25336953)
- the compound results in increased negative regulation of mitotic cell cycle, in Neurons, Cell Line, Tumor (PMID 28153600)
- the compound results in increased negative regulation of mitotic cell cycle, in A549 Cells (PMID 27329587)
- the compound results in increased negative regulation of mitotic cell cycle, in Bronchi, Epithelial Cells, Cell Line (PMID 33964422)
- [Polystyrenes results in increased abundance of the compound] which results in increased negative regulation of mitotic cell cycle, in A549 Cells (PMID 31756791)
- [Air Pollutants results in increased abundance of the compound] which results in increased negative regulation of nitric oxide biosynthetic process, in Kidney, Kidney Tubules, Proximal, Cell Line (PMID 37263574)
- [Vitamin B 6 co-treated with Vitamin B 12 co-treated with Folic Acid] inhibits the reaction [[Air Pollutants results in increased abundance of the compound] which results in increased negative regulation of nitric oxide biosynthetic process], in Kidney, Kidney Tubules, Proximal, Cell Line (PMID 37263574)
- the compound results in increased negative regulation of progesterone secretion, in Chorion, Cell Line, Tumor (PMID 29975000)
- [Air Pollutants results in increased abundance of the compound] which results in increased negative regulation of respiratory gaseous exchange, in Lung (PMID 26734713)
- [Acetylcysteine results in decreased abundance of Reactive Oxygen Species] inhibits the reaction [the compound results in increased negative regulation of superoxide dismutase activity], in Nasal Septum, Epithelium, Cell Line, Tumor (PMID 27246665)
- the compound results in increased negative regulation of superoxide dismutase activity, in A549 Cells (PMID 29374380)
- the compound results in increased negative regulation of superoxide dismutase activity, in Nasal Septum, Epithelium, Cell Line, Tumor (PMID 27246665)
- the compound results in increased negative regulation of superoxide dismutase activity, in Lymphocytes (PMID 29202419)
- [Air Pollutants results in increased abundance of the compound] which results in increased negative regulation of telomere maintenance, in Leukocytes, Telomere (PMID 31393792)
- [Vehicle Emissions results in increased abundance of the compound] which results in increased negative regulation of telomere maintenance, in Leukocytes, Telomere (PMID 31393792)
- the compound affects nervous system process, in Parasympathetic Nervous System (PMID 31663780)
- the compound results in increased neuroinflammatory response, in Frontal Lobe (PMID 22436577)
- the compound results in increased neuroinflammatory response, in Olfactory Bulb (PMID 22436577)
- [[APP protein co-treated with PSEN1 protein mutant form] results in increased susceptibility to [Vehicle Emissions results in increased abundance of the compound]] which results in increased neuron death, in Entorhinal Cortex (PMID 33971107)
- [[APP protein co-treated with PSEN1 protein mutant form] results in increased susceptibility to [Vehicle Emissions results in increased abundance of the compound]] which results in increased neuron death, in CA1 Region, Hippocampal (PMID 33971107)
- Acetylcysteine inhibits the reaction [the compound affects neuron projection extension], in Neurons, Cell Line, Tumor (PMID 28153600)
- Glutathione inhibits the reaction [the compound affects neuron projection extension], in Neurons, Cell Line, Tumor (PMID 28153600)
- the compound affects neuron projection extension, in Neurons, Cell Line, Tumor (PMID 28153600)
- the compound affects neutrophil homeostasis, in Blood, Neutrophils (PMID 20973949)
- the compound results in increased nitric oxide biosynthetic process, in Epidermis, Fibroblasts, Cells, Cultured (PMID 24927667)
- the compound affects oxylipin metabolic process, in Fetal Blood (PMID 27814242)
- [Air Pollutants results in increased abundance of the compound] which results in decreased phagocytosis, in Leukocytes, Mononuclear (PMID 31295271)
- the compound results in increased platelet activation, in Blood Platelets (PMID 20123602)
- the compound results in increased positive regulation of apoptotic DNA fragmentation, in Skin (PMID 26507108)
- CAT protein inhibits the reaction [the compound results in increased positive regulation of apoptotic process], in Cell Line, Tumor (PMID 35872226)
- IL7R mRNA alternative form inhibits the reaction [the compound results in increased positive regulation of apoptotic process], in Lung (PMID 35303175)
- MIR1228 mRNA inhibits the reaction [the compound results in increased positive regulation of apoptotic process], in A549 Cells (PMID 26867688)
- [the compound co-treated with Biological Products] affects positive regulation of apoptotic process, in Lung, Epithelial Cells, Cell Line, Tumor (PMID 23454527)
- the compound results in increased positive regulation of apoptotic process, in Bronchi, Epithelial Cells, Cell Line (PMID 25533354, 33964422)
- the compound results in increased positive regulation of apoptotic process, in Bronchi, Epithelial Cells, Cell Line, Transformed (PMID 28366736)
- the compound results in increased positive regulation of apoptotic process, in A549 Cells (PMID 26867688, 27329587)
- the compound results in increased positive regulation of apoptotic process, in Lung (PMID 33090513, 34081793, 35303175)
- the compound results in increased positive regulation of apoptotic process, in Cell Line, Tumor (PMID 35872226)
- [[[Vehicle Emissions results in increased abundance of the compound] which results in decreased expression of MDM2 protein] which results in increased expression of TP53 protein] which results in increased positive regulation of apoptotic process, in Human Umbilical Vein Endothelial Cells, Cells, Cultured (PMID 28013216)
- [the compound results in increased positive regulation of response to endoplasmic reticulum stress] which results in increased positive regulation of apoptotic signaling pathway, in Neural Stem Cells, Cell Line, Tumor (PMID 34813867)
- the compound results in increased positive regulation of autophagic cell death, in Bronchi, Epithelial Cells, Cells, Cultured (PMID 27125970)
- SIRT3 protein inhibits the reaction [the compound results in increased positive regulation of autophagic cell death], in Bronchi, Epithelial Cells, Cells, Cultured (PMID 27125970)
- the compound results in increased positive regulation of autophagosome assembly, in Bronchi, Epithelial Cells, Cells, Cultured (PMID 27125970)
- SIRT3 protein inhibits the reaction [the compound results in increased positive regulation of autophagosome assembly], in Bronchi, Epithelial Cells, Cells, Cultured (PMID 27125970)
- 3-methyladenine inhibits the reaction [the compound results in increased positive regulation of autophagy], in Bronchi, Epithelial Cells, Cell Line (PMID 29781141)
- CAT protein inhibits the reaction [the compound results in increased positive regulation of autophagy], in Cell Line, Tumor (PMID 35872226)
- [the compound results in decreased expression of RPL37 mRNA] which results in increased positive regulation of autophagy, in A549 Cells (PMID 27329587)
- the compound results in increased positive regulation of autophagy, in A549 Cells (PMID 27329587)
- the compound results in increased positive regulation of autophagy, in Cell Line, Tumor (PMID 35872226)
- the compound results in increased positive regulation of autophagy, in Bronchi, Epithelial Cells, Cell Line (PMID 29781141)
- Resveratrol inhibits the reaction [the compound results in increased positive regulation of autophagy], in Bronchi, Epithelial Cells, Cell Line (PMID 29781141)
- [[Vehicle Emissions results in increased abundance of the compound] which results in increased expression of MDM2 protein] which results in increased positive regulation of autophagy, in Human Umbilical Vein Endothelial Cells, Cells, Cultured (PMID 28013216)
- [Vehicle Emissions results in increased abundance of the compound] which results in increased positive regulation of autophagy, in Human Umbilical Vein Endothelial Cells, Cells, Cultured (PMID 28013216)
- MIR21 inhibits the reaction [the compound results in increased positive regulation of cell cycle], in Cell Line, Epithelial Cells, Bronchi (PMID 35304817)
- the compound results in increased positive regulation of cell cycle, in Cell Line, Epithelial Cells, Bronchi (PMID 35304817)
- STAT3 inhibits the reaction [the compound results in increased positive regulation of cell cycle], in Cell Line, Epithelial Cells, Bronchi (PMID 35304817)
- tanshinone inhibits the reaction [the compound results in increased positive regulation of cell cycle], in Cell Line, Epithelial Cells, Bronchi (PMID 35304817)
- Acetylcysteine inhibits the reaction [the compound results in increased positive regulation of cell death], in HaCaT Cells (PMID 38848825)
- Acetylcysteine promotes the reaction [[the compound co-treated with Biological Products] affects positive regulation of cell death], in Lung, Epithelial Cells, Cell Line, Tumor (PMID 23454527)
- [[Gasoline co-treated with 1-Butanol] results in increased abundance of [the compound co-treated with Polycyclic Aromatic Hydrocarbons]] which results in increased positive regulation of cell death, in Lung, Epithelial Cells, Cell Line (PMID 29432896)
- [[Gasoline co-treated with Ethanol] results in increased abundance of [the compound co-treated with Polycyclic Aromatic Hydrocarbons]] which results in increased positive regulation of cell death, in Lung, Epithelial Cells, Cell Line (PMID 29432896)
- [[Gasoline co-treated with isobutyl alcohol] results in increased abundance of [the compound co-treated with Polycyclic Aromatic Hydrocarbons]] which results in increased positive regulation of cell death, in Lung, Epithelial Cells, Cell Line (PMID 29432896)
- [Gasoline results in increased abundance of [the compound co-treated with Polycyclic Aromatic Hydrocarbons]] which results in increased positive regulation of cell death, in Lung, Epithelial Cells, Cell Line (PMID 29432896)
- hyperoside inhibits the reaction [the compound results in increased positive regulation of cell death], in HaCaT Cells (PMID 38848825)
- the compound affects positive regulation of cell death, in Brain, Microvessels, Endothelial Cells, Cells, Cultured (PMID 23542817)
- the compound affects positive regulation of cell death, in Lung, Epithelial Cells, Cell Line (PMID 23201440)
- the compound results in increased positive regulation of cell death, in Lung, Epithelial Cells, Cell Line (PMID 20658469, 23900936, 26303504)
- the compound results in increased positive regulation of cell death, in Macrophages, Cell Line (PMID 26303504)
- the compound results in increased positive regulation of cell death, in Lung, Epithelial Cells, Cells, Cultured (PMID 28411035)
- the compound results in increased positive regulation of cell death, in Bronchi, Epithelial Cells, Cell Line (PMID 21491466)
- the compound results in increased positive regulation of cell death, in HaCaT Cells (PMID 38848825)
- pyrazolanthrone promotes the reaction [[the compound co-treated with Biological Products] affects positive regulation of cell death], in Lung, Epithelial Cells, Cell Line, Tumor (PMID 23454527)
- ursodoxicoltaurine promotes the reaction [hyperoside inhibits the reaction [the compound results in increased positive regulation of cell death]], in HaCaT Cells (PMID 38848825)
- the compound results in increased positive regulation of cell migration, in Lung, Cell Line, Tumor (PMID 27995036)
- the compound results in increased positive regulation of cell migration, in A549 Cells (PMID 38710373)
- [[Gasoline co-treated with 1-Butanol] results in increased abundance of [the compound co-treated with Polycyclic Aromatic Hydrocarbons]] which affects positive regulation of cell population proliferation, in Lung, Epithelial Cells, Cell Line (PMID 29432896)
- [[Gasoline co-treated with Ethanol] results in increased abundance of [the compound co-treated with Polycyclic Aromatic Hydrocarbons]] which affects positive regulation of cell population proliferation, in Lung, Epithelial Cells, Cell Line (PMID 29432896)
- [[Gasoline co-treated with isobutyl alcohol] results in increased abundance of [the compound co-treated with Polycyclic Aromatic Hydrocarbons]] which affects positive regulation of cell population proliferation, in Lung, Epithelial Cells, Cell Line (PMID 29432896)
- [Gasoline results in increased abundance of [the compound co-treated with Polycyclic Aromatic Hydrocarbons]] which affects positive regulation of cell population proliferation, in Lung, Epithelial Cells, Cell Line (PMID 29432896)
- the compound results in decreased positive regulation of cell population proliferation, in Bronchi, Epithelial Cells, Cell Line (PMID 28412507)
- the compound results in decreased positive regulation of cell population proliferation, in Bronchi, Epithelial Cells, Cell Line, Transformed (PMID 28366736)
- the compound results in decreased positive regulation of cell population proliferation, in Endothelium (PMID 34708887)
- the compound results in decreased positive regulation of cell population proliferation, in Lung (PMID 34081793)
- the compound results in increased positive regulation of cell population proliferation, in Lung, Cell Line, Tumor (PMID 27995036)
- the compound results in increased positive regulation of cell population proliferation, in Cell Line, Epithelial Cells, Bronchi (PMID 35304817)
- the compound results in increased positive regulation of cell population proliferation, in A549 Cells (PMID 38710373)
- tanshinone inhibits the reaction [the compound results in increased positive regulation of cell population proliferation], in Cell Line, Epithelial Cells, Bronchi (PMID 35304817)
- 3-methyladenine inhibits the reaction [the compound results in increased positive regulation of cellular response to oxidative stress], in Bronchi, Epithelial Cells, Cell Line (PMID 29781141)
- the compound affects positive regulation of cellular response to oxidative stress, in Brain, Microvessels, Endothelial Cells, Cells, Cultured (PMID 23542817)
- the compound affects positive regulation of cellular response to oxidative stress, in Lung, Epithelial Cells, Cell Line (PMID 23201440)
- the compound results in increased positive regulation of cellular response to oxidative stress, in Bronchi, Epithelial Cells, Cell Line (PMID 29781141)
- Resveratrol inhibits the reaction [the compound results in increased positive regulation of cellular response to oxidative stress], in Bronchi, Epithelial Cells, Cell Line (PMID 29781141)
- [the compound results in decreased expression of IL7R mRNA alternative form] which results in increased positive regulation of cellular senescence, in Bronchi, Cell Line (PMID 35303175)
- [Air Pollutants results in increased abundance of the compound] which results in increased positive regulation of cytokine production involved in inflammatory response, in Kidney, Serum (PMID 39156153)
- [[Air Pollutants results in increased abundance of the compound] which results in increased positive regulation of cytokine production involved in inflammatory response] which results in increased secretion of IL1B protein, in Kidney, Serum (PMID 39156153)
- [the compound results in increased positive regulation of cytokine production involved in inflammatory response] which results in increased secretion of IFNG protein, in Lymphocytes (PMID 29202419)
- [the compound results in increased positive regulation of cytokine production involved in inflammatory response] which results in increased secretion of IL6 protein, in Lymphocytes (PMID 29202419)
- [the compound results in increased positive regulation of cytokine production involved in inflammatory response] which results in increased secretion of TNF protein, in Lymphocytes (PMID 29202419)
- the compound results in increased positive regulation of cytolysis, in A549 Cells (PMID 29374380)
- the compound results in increased positive regulation of cytolysis, in Bronchi, Epithelial Cells, Cell Line, Transformed (PMID 32387680)
- [the compound results in increased susceptibility to Tobacco Smoke Pollution] which results in increased positive regulation of cytolysis, in Bronchi, Epithelial Cells, Cell Line, Transformed (PMID 32387680)
- Tobacco Smoke Pollution promotes the reaction [the compound results in increased positive regulation of cytolysis], in Bronchi, Epithelial Cells, Cell Line, Transformed (PMID 32387680)
- 1-(2-(3-(4-methoxyphenyl)propoxy)-4-methoxyphenylethyl)-1H-imidazole inhibits the reaction [[the compound co-treated with Methylene Chloride] results in increased positive regulation of cytosolic calcium ion concentration], in Microvessels, Endothelial Cells, Cell Line (PMID 30503853)
- ADRB1 inhibits the reaction [[the compound co-treated with n-hexane] results in increased positive regulation of cytosolic calcium ion concentration], in HEK293 Cells (PMID 30503853)
- ADRB1 promotes the reaction [[the compound co-treated with Methylene Chloride] results in increased positive regulation of cytosolic calcium ion concentration], in HEK293 Cells (PMID 30503853)
- ADRB2 inhibits the reaction [[the compound co-treated with n-hexane] results in increased positive regulation of cytosolic calcium ion concentration], in HEK293 Cells (PMID 30503853)
- ADRB2 promotes the reaction [[the compound co-treated with Methylene Chloride] results in increased positive regulation of cytosolic calcium ion concentration], in HEK293 Cells (PMID 30503853)
- carazolol inhibits the reaction [[the compound co-treated with Methylene Chloride] results in increased positive regulation of cytosolic calcium ion concentration], in Microvessels, Endothelial Cells, Cell Line (PMID 30503853)
- carazolol inhibits the reaction [[the compound co-treated with n-hexane] results in increased positive regulation of cytosolic calcium ion concentration], in Microvessels, Endothelial Cells, Cell Line (PMID 30503853)
- [the compound co-treated with Methylene Chloride] results in increased positive regulation of cytosolic calcium ion concentration, in Microvessels, Endothelial Cells, Cell Line (PMID 30503853)
- [the compound co-treated with Methylene Chloride] results in increased positive regulation of cytosolic calcium ion concentration, in HEK293 Cells (PMID 30503853)
- [the compound co-treated with n-hexane] results in increased positive regulation of cytosolic calcium ion concentration, in HEK293 Cells (PMID 30503853)
- [the compound co-treated with n-hexane] results in increased positive regulation of cytosolic calcium ion concentration, in Microvessels, Endothelial Cells, Cell Line (PMID 30503853)
- the compound results in increased positive regulation of cytosolic calcium ion concentration, in Neural Stem Cells, Cell Line, Tumor (PMID 34813867)
- [Air Pollutants results in increased abundance of the compound] which affects positive regulation of DNA-templated transcription, in Leukocytes (PMID 26298100)
- Curcumin inhibits the reaction [the compound results in increased positive regulation of endothelial cell activation], in Human Umbilical Vein Endothelial Cells (PMID 29244817)
- the compound results in increased positive regulation of endothelial cell activation, in Human Umbilical Vein Endothelial Cells (PMID 29244817)
- [Vehicle Emissions results in increased abundance of the compound] which results in increased positive regulation of epithelial to mesenchymal transition, in Bronchi, Epithelial Cells, Cell Line (PMID 30010986)
- [Air Pollutants results in increased abundance of the compound] which results in increased positive regulation of ferroptosis, in Neural Stem Cells, Cell Line, Tumor (PMID 35608139)
- ferrostatin-1 inhibits the reaction [[Air Pollutants results in increased abundance of the compound] which results in increased positive regulation of ferroptosis], in Neural Stem Cells, Cell Line, Tumor (PMID 35608139)
- Curcumin inhibits the reaction [the compound results in increased positive regulation of heterotypic cell-cell adhesion], in Human Umbilical Vein Endothelial Cells, U937 Cells (PMID 29244817)
- the compound results in increased positive regulation of heterotypic cell-cell adhesion, in Human Umbilical Vein Endothelial Cells, U937 Cells (PMID 29244817)
- the compound results in increased positive regulation of hydrogen peroxide biosynthetic process, in Coronary Vessels, Endothelial Cells (PMID 24752501)
- [[Vehicle Emissions results in increased abundance of the compound] which results in increased positive regulation of hydrogen peroxide biosynthetic process] which results in increased abundance of Hydrogen Peroxide, in Lung, Epithelial Cells, Fibroblasts, Cells, Cultured (PMID 32525552)
- [Air Pollutants results in increased abundance of the compound] which results in increased positive regulation of inflammatory response, in Bronchi, Epithelium, Cell Line, Tumor (PMID 28649040)
- [Air Pollutants results in increased abundance of the compound] which results in increased positive regulation of inflammatory response, in Lung, Epithelial Cells, Cell Line (PMID 34331613)
- MIR149 mRNA inhibits the reaction [[Air Pollutants results in increased abundance of the compound] which results in increased positive regulation of inflammatory response], in Lung, Epithelial Cells, Cell Line (PMID 34331613)
- MIR6515 mRNA inhibits the reaction [the compound results in increased positive regulation of inflammatory response], in Bronchi, Epithelial Cells, Cell Line, Transformed (PMID 35798096)
- NOS2 gene SNP affects the susceptibility to [[Air Pollutants results in increased abundance of the compound] which results in increased positive regulation of inflammatory response], in Lung (PMID 37386634)
- the compound affects positive regulation of inflammatory response, in Lung, Epithelial Cells, Cell Line (PMID 23201440)
- the compound results in increased positive regulation of inflammatory response, in Lung, Epithelial Cells, Cell Line, Tumor (PMID 25279798)
- the compound results in increased positive regulation of inflammatory response, in A549 Cells (PMID 30481584)
- the compound results in increased positive regulation of inflammatory response, in Nasal Septum, Epithelium, Cell Line, Tumor (PMID 27246665)

Compound: Particulate Matter (MeSH D052638)
